Organism: Balaenoptera acutorostrata scammoni (North Pacific minke whale) (Balaenoptera davidsoni)

Member: Acid ceramidase, gene ASAH1, UniProt A0A383ZFX3, EC 3.5.1.23, 3.5.1.-
  an N-acylsphing-4-enine + H2O = sphing-4-enine + a fatty acid [RHEA:20856]
  N-dodecanoylsphing-4-enine + H2O <=> dodecanoate + sphing-4-enine [RHEA:41291]
  sphing-4-enine + tetradecanoate => N-tetradecanoylsphing-4-enine + H2O [RHEA:41287]
  N-hexadecanoylsphing-4-enine + H2O <=> sphing-4-enine + hexadecanoate [RHEA:38891]
  N-octadecanoylsphing-4-enine + H2O <=> sphing-4-enine + octadecanoate [RHEA:41279]
  (4R)-hydroxysphinganine + dodecanoate => N-dodecanoyl-(4R)-hydroxysphinganine + H2O [RHEA:41303]
  dodecanoate + sphinganine => N-(dodecanoyl)-sphinganine + H2O [RHEA:45448]
  N-(acetyl)-sphing-4-enine + H2O => sphing-4-enine + acetate [RHEA:58484]
  N-(hexanoyl)sphing-4-enine + H2O => hexanoate + sphing-4-enine [RHEA:41295]
  N-octanoylsphing-4-enine + H2O => octanoate + sphing-4-enine [RHEA:45092]
  N-(9Z-octadecenoyl)-sphing-4-enine + H2O => sphing-4-enine + (9Z)-octadecenoate [RHEA:41299]
  N-dodecanoylethanolamine + H2O => dodecanoate + ethanolamine [RHEA:45456]
  Location: Lysosome. Secreted
  Function: Lysosomal ceramidase that hydrolyzes sphingolipid ceramides into sphingosine and free fatty acids at acidic pH (By similarity). Ceramides, sphingosine, and its phosphorylated form sphingosine-1-phosphate are bioactive lipids that mediate cellular signaling pathways regulating several biological processes including cell proliferation, apoptosis and differentiation (By similarity). Has a higher catalytic efficiency towards C12-ceramides versus other ceramides (By similarity). Also catalyzes the reverse reaction allowing the synthesis of ceramides from fatty acids and sphingosine (By similarity). For the reverse synthetic reaction, the natural sphingosine D-erythro isomer is more efficiently utilized as a substrate compared to D-erythro-dihydrosphingosine and D-erythro-phytosphingosine, while the fatty acids with chain lengths of 12 or 14 carbons are the most efficiently used (By similarity). Also has an N-acylethanolamine hydrolase activity (By similarity). By regulating the levels of ceramides, sphingosine and sphingosine-1-phosphate in the epidermis, mediates the calcium-induced differentiation of epidermal keratinocytes (By similarity). Also indirectly regulates tumor necrosis factor/TNF-induced apoptosis (By similarity). By regulating the intracellular balance between ceramides and sphingosine, in adrenocortical cells, probably also acts as a regulator of steroidogenesis (By similarity).
  Evidence for the pathway: by similarity

Pathway: sphingolipid metabolism (lipid metabolism) in Balaenoptera acutorostrata scammoni (North Pacific minke whale) (Balaenoptera davidsoni).
